MNXR180865: 1-acylglycerophosphoethanolamine O-acyltransferase (18:1(9Z)/18:1(9Z))

Reaction: (9Z)-octadecenoyl-CoA (MNXM1364155) + 1-Acyl-sn-glycero-3-phosphoethanolamine (18:1(9Z)) (MNXM145880) = CoA (MNXM727276) + phosphatidylethanolamine (18:1(9Z)/18:1(9Z)) (MNXM737427)
Not balanced or not checked.
Compounds:
- (9Z)-octadecenoyl-CoA (MNXM1364155; chebi:57387), C39H64N7O17P3S, charge -4, SMILES CCCCCCCC/C=C\CCCCCCCC(=O)SCCNC(=O)CCNC(=O)[C@H](O)C(C)(C)COP(=O)([O-])OP(=O)([O-])OC[C@H]1O[C@@H](N2C=NC3=C2N=CN=C3N)[C@H](O)[C@@H]1OP(=O)([O-])[O-]
- 1-Acyl-sn-glycero-3-phosphoethanolamine (18:1(9Z)) (MNXM145880; biggM:1agpe1819Z)
- CoA (MNXM727276; chebi:57287), C21H32N7O16P3S, charge -4, SMILES CC(C)(COP(=O)([O-])OP(=O)([O-])OC[C@H]1O[C@@H](N2C=NC3=C2N=CN=C3N)[C@H](O)[C@@H]1OP(=O)([O-])[O-])[C@@H](O)C(=O)NCCC(=O)NCCS
- phosphatidylethanolamine (18:1(9Z)/18:1(9Z)) (MNXM737427; seedM:cpd30473)

The same reaction in each source database:
- ModelSEED rxn35150 (1-acylglycerophosphoethanolamine O-acyltransferase (18:1(9Z)/18:1(9Z)); R_1AGPEAT1819Z1819Z): Oleoyl-CoA + 1-Acyl-sn-glycero-3-phosphoethanolamine (18:1(9Z)) = CoA + phosphatidylethanolamine (18:1(9Z)/18:1(9Z))
